Class: enzyme

Ligands:
rizavasertib (inhibitor, inhibition; human; PMID 19465931)

Target: phosphorylase kinase catalytic subunit gamma 1
Family: Phosphorylase kinase (PHK) family
Genes: human PHKG1; mouse Phkg1; rat Phkg1